Regulated entity: PLN
Type: protein
Organism: Homo sapiens
Identifier: P26678
Protein name: Phospholamban

Curated causal relations that act on it:
- DMPK (Myotonin-protein kinase) up-regulates PLN by phosphorylation.
  Evidence (PMID 15598648; Homo sapiens, muscle): Coimmunoprecipitation studies showed that dmpk and pln can physically associate. Furthermore, purified wild-type dmpk, but not a kinase-deficient mutant (k110a dmpk), phosphorylates pln in vitro
- PRKACA (cAMP-dependent protein kinase catalytic subunit alpha) up-regulates the activity of PLN by phosphorylation at Ser16 (RSAIRRAsTIEMPQQ).
  Evidence (PMID 10988285; Mus musculus): Phospholamban (PLB) can be phosphorylated at Ser(16) by cyclic AMP-dependent protein kinase. phosphorylation of Ser(16) is sufficient for mediating the maximal cardiac responses to beta-adrenergic stimulation.
- PRKG1 (cGMP-dependent protein kinase 1) up-regulates the activity of PLN by phosphorylation at Ser16 (RSAIRRAsTIEMPQQ).
  Evidence (PMID 22199120; Homo sapiens): Phosphorylation of PLB by PKA or cGKI at Ser 16 relieves the inhibition of SERCA2a and results in increased contractility through enhanced Ca 2+ i reuptake into the SR.
- AKT (protein family: AKT1, AKT2, AKT3) down-regulates the activity of PLN by phosphorylation at Thr17 (SAIRRAStIEMPQQA).
  Evidence (PMID 19696029; Mus musculus, cardiac muscle cell line): Akt interacts with and phosphorylates PLN at Thr(17), the Ca(2+)-calmodulin-dependent kinase IIdelta site, whereas silencing Akt signaling, through the knock-out of phosphatidylinositol-dependent kinase-1, resulted in reduced phosphorylation of PLN at Thr(17).
- AKT1 (RAC-alpha serine/threonine-protein kinase) down-regulates the activity of PLN by phosphorylation at Thr17 (SAIRRAStIEMPQQA).
  Evidence (PMID 19696029; Mus musculus, cardiac muscle cell line): Akt interacts with and phosphorylates PLN at Thr(17), the Ca(2+)-calmodulin-dependent kinase IIdelta site, whereas silencing Akt signaling, through the knock-out of phosphatidylinositol-dependent kinase-1, resulted in reduced phosphorylation of PLN at Thr(17).